Reactions with no subsystem in Acinetobacter baylyi ADP1 (part 2 of 5)
Subsystem of Durot2008_A.Baylyi_ADP1Metabolism (BioModels MODEL1949107276), a genome-scale metabolic model of Acinetobacter baylyi ADP1. It holds 722 reactions and 606 genes.

reaction | equation | compartment | EC | gene rule | PMID
C12:0-3OXOCOA-THIOLASE-RXN: 3oxoacyl-coa thiolase (c12:0) | 3-oxododecanoyl-coa + CoA ⇌ decanoyl-coa + acetyl-coa | cytoplasm | - | fadA or pcaF or pcaF or ACIAD_RS09100 or ACIAD_RS07780 or ACIAD_RS13495 or ACIAD_RS07195 | -
4.1.2.41-RXN: vanillin synthase | 4-hydroxy-3-methoxyphenyl-beta-hydroxypropionyl-coa ⇌ vanillin + acetyl-coa | cytoplasm | - | ACIAD_RS07960 | -
2.3.1.155-RXN: 3oxoacyl-coa thiolase (c16:0) | 3-oxohexadecanoyl-coa + CoA ⇌ tetradecanoyl-coa + acetyl-coa | cytoplasm | - | fadA or pcaF or pcaF or ACIAD_RS09100 or ACIAD_RS07780 or ACIAD_RS13495 or ACIAD_RS07195 | -
MALSYN-RXN: malate synthase | glyoxylate + h2o + acetyl-coa → malate + CoA | cytoplasm | - | ACIAD_RS10675 | -
MALIC-NAD-RXN: malate dehydrogenase (oxaloacetate decarboxylating) | malate + nad → nadh + pyruvate + co2 | cytoplasm | - | ACIAD_RS00775 | -
DIHYDRODIPICSYN-RXN: dihydrodipicolinate synthase | l-aspartate-semialdehyde + pyruvate ⇌ 2 h2o + 2,3-dihydrodipicolinate | cytoplasm | - | dapA | -
DIHYDROPICRED-RXN: dihydrodipicolinate reductase | nadph + 2,3-dihydrodipicolinate → nadp + tetrahydrodipicolinate | cytoplasm | - | dapB | -
TETHYDPICSUCC-RXN: 2,3,4,5-tetrahydropyridine-2-carboxylate n-succinyltransferase | succinyl-coa + h2o + tetrahydrodipicolinate ⇌ n-succinyl-2-amino-6-ketopimelate + CoA | cytoplasm | - | dapD | -
ISOCHORMAT-RXN: isochorismatase | isochorismate + h2o ⇌ 2,3-dihydro-2,3-dihydroxybenzoate + pyruvate | cytoplasm | - | rutB or ACIAD_RS15710 or ACIAD_RS12570 | -
DHBDEHYD-RXN: 2,3-dihydro-2,3-dihydroxybenzoate dehydrogenase | 2,3-dihydro-2,3-dihydroxybenzoate + nad → nadh + 2,3-dihydroxybenzoate | cytoplasm | - | dhbA | -
PYRUVOXID-RXN: pyruvate dehydrogenase (cytochrome) | pyruvate + ubiquinone(40) + h2o → ubiquinol(40) + co2 + acetate | cytoplasm | - | ACIAD_RS15300 | -
R11-RXN: acetate coa-transferase | butanoyl-coa + acetate ⇌ BUTYRIC_ACID + acetyl-coa | cytoplasm | - | ACIAD_RS11415 and ACIAD_RS11410 | -
CITSYN-RXN: citrate (si)-synthase | OXALACETIC_ACID + h2o + acetyl-coa → citrate + CoA | cytoplasm | - | gltA | -
ACONITATEDEHYDR-RXN: aconitase (citrate hydro-lyase) | citrate ⇌ cis-aconitate + h2o | cytoplasm | - | ACIAD_RS10950 or acnA or acnD | -
ACONITATEHYDR-RXN: aconitase (isocitrate hydro-lyase) | cis-aconitate + h2o ⇌ isocitrate | cytoplasm | - | acnA or ACIAD_RS10950 or acnD | -
ISOCITDEH-RXN: isocitrate dehydrogenase (nadp+) | isocitrate + nadp → 2-oxoglutarate + co2 + nadph | cytoplasm | - | ACIAD_RS05455 or icd | -
BRANCHED-CHAINAMINOTRANSFERLEU-RXN: leucine aminotransferase | 2-keto-4-methyl-pentanoate + l-glutamate ⇌ 2-oxoglutarate + l-leucine | cytoplasm | - | ACIAD_RS00525 or ACIAD_RS02725 | -
ASPAMINOTRANS-RXN: aspartate aminotransferase | OXALACETIC_ACID + l-glutamate ⇌ 2-oxoglutarate + l-aspartate | cytoplasm | - | ACIAD_RS11695 or ACIAD_RS09575 | -
PREPHENATE-TRANSAMINE-RXN: l-arogenate aminotransferase | l-glutamate + prephenate ⇌ 2-oxoglutarate + l-arogenate | cytoplasm | - | ACIAD_RS00525 | -
GABATRANSAM-RXN: 4-aminobutyrate aminotransferase | 2-oxoglutarate + 4-aminobutyrate ⇌ l-glutamate + succinate semialdehyde | cytoplasm | - | gabT | -
FOLYLPOLYGLUTAMATESYNTH-RXN: folylpolyglutamate synthase | 2 l-glutamate + 2 atp + thf → 2 phosphate + tetrahydropteroyltri-l-glutamate + 2 adp | cytoplasm | - | folC | -
GLURS-RXN: glutamate--trna ligase | glutamate trna + l-glutamate + atp ⇌ amp + pyrophosphate + charged glutamate trna | cytoplasm | - | gltX | -
GLUTRNAREDUCT-RXN: glutamyl trna reductase | nadph + charged glutamate trna ⇌ glutamate trna + nadp + glutamate-1-semialdehyde | cytoplasm | - | hemA | -
GSAAMINOTRANS-RXN: glutamate-1-semialdehyde 2,1-aminomutase | glutamate-1-semialdehyde ⇌ 5-amino-levulinate | cytoplasm | - | hemL | -
PORPHOBILSYNTH-RXN: porphobilinogen synthase | 2 5-amino-levulinate ⇌ porphobilinogen + 2 h2o | cytoplasm | - | hemB | -
OHMETHYLBILANESYN-RXN: hydroxymethylbilane synthase | 4 porphobilinogen + h2o → 4 nh4+ + hydroxymethylbilane | cytoplasm | - | hemC | -
UROGENIIISYN-RXN: uroporphyrinogen-iii synthase | hydroxymethylbilane ⇌ uroporphyrinogen-iii + h2o | cytoplasm | - | ACIAD_RS01345 | -
UROPORIIIMETHYLTRANSA-RXN: uroporphyrinogen-iii c-methyltransferase | uroporphyrinogen-iii + 2 s-adenosyl-l-methionine → 2 s-adenosyl-homocysteine + dihydrosirohydrochlorin | cytoplasm | - | cysG | -
ADENOSYLHOMOCYSTEINE-NUCLEOSIDASE-RXN: adenosylhomocysteine nucleosidase | s-adenosyl-homocysteine + h2o ⇌ adenine + s-d-ribosyl-l-homocysteine | cytoplasm | - | ACIAD_RS03540 | -
ADENPRIBOSYLTRAN-RXN: adenine phosphoribosyltransferase | adenine + prpp → amp + pyrophosphate | cytoplasm | - | ACIAD_RS14330 | -
DIMETHUROPORDEHYDROG-RXN: precorrin-2 oxidase | nad + dihydrosirohydrochlorin → sirohydrochlorin + nadh | cytoplasm | - | cysG | -
SIROHEME-FERROCHELAT-RXN: sirohydrochlorin ferrochelatase | sirohydrochlorin + fe+2 → 2 h+ + siroheme | cytoplasm | - | cysG | -
UROGENDECARBOX-RXN: uroporphyrinogen decarboxylase | uroporphyrinogen-iii → COPROPORPHYRINOGEN_III + 4 co2 | cytoplasm | - | hemE | -
RXN0-1461: coproporphyrinogen oxidase | 2 o2 + COPROPORPHYRINOGEN_III → 2 h2o2 + 2 co2 + protoporphyrinogen | cytoplasm | - | hemF | -
PROTOPORGENOXI-RXN: protoporphyrinogen oxidase | o2 + protoporphyrinogen → PROTOPORPHYRIN_IX + 2 h2o | cytoplasm | - | - | -
PROTOHEMEFERROCHELAT-RXN: ferrochelatase | PROTOPORPHYRIN_IX + fe+2 ⇌ protoheme + 2 h+ | cytoplasm | - | hemH | -
HEMEOSYN-RXN: protoheme ix farnesyltransferase | protoheme + trans, trans-farnesyl diphosphate + h2o ⇌ HEME_O + pyrophosphate | cytoplasm | - | cyoE | -
GLUTRACE-RXN: glutamate racemase | l-glutamate ⇌ d-glutamate | cytoplasm | - | murI | -
HISTAMINOTRANS-RXN: histidinol-phosphate aminotransferase | l-glutamate + imidazole acetol-phosphate ⇌ 2-oxoglutarate + l-histidinol-phosphate | cytoplasm | - | hisC | -
GLUTDEHYD-RXN: glutamate dehydrogenase (nadp+) | l-glutamate + nadp + h2o ⇌ nh4+ + 2-oxoglutarate + nadph | cytoplasm | - | gdhA or ACIAD_RS12185 | -
2.6.1.76-RXN: diaminobutyrate-2-oxoglutarate transaminase | l-aspartate-semialdehyde + l-glutamate ⇌ 2-oxoglutarate + l-2,4-diaminobutanoate | cytoplasm | - | ACIAD_RS05570 | -
ALANINE-AMINOTRANSFERASE-RXN: L-Alanine:2-oxoglutarate aminotransferase | l-glutamate + pyruvate ⇌ 2-oxoglutarate + l-alanine | cytoplasm | - | dapC or ACIAD_RS09575 | -
2OXOGLUTARATEDEH-RXN: 2-oxogluterate dehydrogenase | 2-oxoglutarate + nad + CoA → nadh + succinyl-coa + co2 | cytoplasm | - | ACIAD_RS12985 and odhB and lpdA | -
3-OXOADIPATE-COA-TRANSFERASE-RXN: 3-oxoadipate coa-transferase | succinyl-coa + 3-ketoadipate ⇌ 3-ketoadipyl-coa + succinate | cytoplasm | - | ACIAD_RS07810 and ACIAD_RS07815 or ACIAD_RS06690 and catJ or ACIAD_RS07850 and catJ | -
RXN-3641: beta-ketoadipyl coa thiolase | 3-ketoadipyl-coa + CoA → succinyl-coa + acetyl-coa | cytoplasm | - | pcaF or ACIAD_RS07780 or pcaF | -
C14:1(C5)-3OXOCOA-THIOLASE-RXN: 3oxoacyl-coa thiolase (c14:1(c5)) | cis-3-oxotetradec-4-enoyl-coa + CoA ⇌ cis-dodec-3-enoyl-coa + acetyl-coa | cytoplasm | - | fadA or pcaF or pcaF or ACIAD_RS09100 or ACIAD_RS07780 or ACIAD_RS13495 or ACIAD_RS07195 | -
C16:1(C7)-3OXOCOA-THIOLASE-RXN: 3oxoacyl-coa thiolase (c16:1(c7)) | CoA + cis-3-oxohexadec-7-enoyl-coa ⇌ cis-tetradec-4-enoyl-coa + acetyl-coa | cytoplasm | - | fadA or pcaF or pcaF or ACIAD_RS09100 or ACIAD_RS07780 or ACIAD_RS13495 or ACIAD_RS07195 | -
C10:0-3OXOCOA-THIOLASE-RXN: 3oxoacyl-coa thiolase (c10:0) | 3-oxodecanoyl-coa + CoA ⇌ octanoyl-coa + acetyl-coa | cytoplasm | - | fadA or pcaF or pcaF or ACIAD_RS09100 or ACIAD_RS07780 or ACIAD_RS13495 or ACIAD_RS07195 | -
C8:0-3OXOCOA-THIOLASE-RXN: 3oxoacyl-coa thiolase (c8:0) | 3-oxooctanoyl-coa + CoA ⇌ hexanoyl-coa + acetyl-coa | cytoplasm | - | fadA or pcaF or pcaF or ACIAD_RS09100 or ACIAD_RS07780 or ACIAD_RS13495 or ACIAD_RS07195 | -
ACETYL-COA-CARBOXYLTRANSFER-RXN: acetyl-coa carboxylase | hco3- + h+ + atp + acetyl-coa ⇌ phosphate + malonyl-coa + adp | cytoplasm | - | (ACIAD_RS13715 and accD) and ACIAD_RS03885 and accC and accB | -
C5:0-CARBOXY3OXOCOA-THIOLASE-RXN: dicarboxylate 3oxoacyl-coa thiolase (c5:0) | CoA + 4-carboxy-3-oxobutanoyl-coa ⇌ malonyl-coa + acetyl-coa | cytoplasm | - | ACIAD_RS07780 | -
C7:0-CARBOXY3OXOCOA-THIOLASE-RXN: dicarboxylate 3oxoacyl-coa thiolase (c7:0) | CoA + 3-oxopimeloyl-coa ⇌ glutaryl-coa + acetyl-coa | cytoplasm | - | ACIAD_RS07780 | -
2-ISOPROPYLMALATESYN-RXN: 2-isopropylmalate synthase | h2o + 2-keto-isovalerate + acetyl-coa ⇌ 3-carboxy-3-hydroxy-isocaproate + CoA | cytoplasm | - | leuA | -
3-ISOPROPYLMALISOM-RXN: 3-isopropylmalate dehydratase | 3-carboxy-3-hydroxy-isocaproate ⇌ 2-d-threo-hydroxy-3-carboxy-isocaproate | cytoplasm | - | leuD and leuC | -
3-ISOPROPYLMALDEHYDROG-RXN: 3-isopropylmalate dehydrogenase | 2-d-threo-hydroxy-3-carboxy-isocaproate + nad → 2-keto-4-methyl-pentanoate + nadh + co2 | cytoplasm | - | leuB | -
C18:0-3OXOCOA-THIOLASE-RXN: 3oxoacyl-coa thiolase (c18:0) | 3-oxooctadecanoyl-coa + CoA ⇌ hexadecanoyl-coa + acetyl-coa | cytoplasm | - | fadA or pcaF or pcaF or ACIAD_RS09100 or ACIAD_RS07780 or ACIAD_RS13495 or ACIAD_RS07195 | -
C5:0-3OXOCOA-THIOLASE-RXN: 3oxoacyl-coa thiolase (c5:0) | CoA + 3-oxopentanoyl-coa ⇌ propionyl-coa + acetyl-coa | cytoplasm | - | fadA or pcaF or pcaF or ACIAD_RS09100 or ACIAD_RS07780 or ACIAD_RS13495 or ACIAD_RS07195 | -
RXNIM-6173: 4-hydroxyphenyl-beta-hydroxypropionyl-coa lyase | 4-hydroxyphenyl-beta-hydroxypropionyl-coa ⇌ 4-hydroxybenzaldehyde + acetyl-coa | cytoplasm | - | ACIAD_RS07960 | -
PHOSACETYLTRANS-RXN: phosphate acetyltransferase | CoA + acetylphosphate ⇌ phosphate + acetyl-coa | cytoplasm | - | ACIAD_RS10460 or pta | -
ACETALD-DEHYDROG-RXN: acetaldehyde dehydrogenase (acetylating) | acetaldehyde + nad + CoA ⇌ nadh + acetyl-coa | cytoplasm | - | exaC | -
C6:0-3OXOCOA-THIOLASE-RXN: 3oxoacyl-coa thiolase (c6:0) | 3-oxoxyhexanoyl-coa + CoA ⇌ butanoyl-coa + acetyl-coa | cytoplasm | - | fadA or pcaF or pcaF or ACIAD_RS09100 or ACIAD_RS07780 or ACIAD_RS13495 or ACIAD_RS07195 | -
C6:1(C4)-3OXOCOA-THIOLASE-RXN: 3oxoacyl-coa thiolase (c6:1(c4)) | trans-3-oxohex-4-enoyl-coa + CoA ⇌ crotonyl-coa + acetyl-coa | cytoplasm | - | fadA or pcaF or pcaF or ACIAD_RS09100 or ACIAD_RS07780 or ACIAD_RS13495 or ACIAD_RS07195 | -
C10:0-CARBOXY3OXOCOA-THIOLASE-RXN: dicarboxylate 3oxoacyl-coa thiolase (c10:0) | 9-carboxy-3-oxononanoyl-coa + CoA ⇌ acetyl-coa + 7-carboxyheptanoyl-coa | cytoplasm | - | ACIAD_RS07780 | -
SERINE-O-ACETTRAN-RXN: serine o-acetyltransferase | l-serine + acetyl-coa ⇌ o-acetyl-l-serine + CoA | cytoplasm | - | cysE or epsC or epsC | -
ACSERLY-RXN: cysteine synthase | h2s + o-acetyl-l-serine ⇌ l-cysteine + acetate | cytoplasm | - | cysK or cysM | -
ACETATEKIN-RXN: acetate kinase | acetate + atp ⇌ adp + acetylphosphate | cytoplasm | - | ACIAD_RS02460 | -
ACETATE--COA-LIGASE-RXN: acetate--coa ligase | CoA + acetate + atp → amp + pyrophosphate + acetyl-coa | cytoplasm | - | ACIAD_RS07370 or ACIAD_RS07395 or acs | -
HOMOSERINE-O-ACETYLTRANSFERASE-RXN: homoserine o-acetyltransferase | homoserine + acetyl-coa ⇌ CoA + o-acetyl-l-homoserine | cytoplasm | - | metX | -
RXNIM-6092: o-acylhomoserine sulfhydrylase | l-cysteine + o-acetyl-l-homoserine → acetate + cystathionine | cytoplasm | - | ACIAD_RS10585 | -
CYSTATHIONINE-BETA-LYASE-RXN: cystathionine beta-lyase | h2o + cystathionine ⇌ nh4+ + pyruvate + homocysteine | cytoplasm | - | ACIAD_RS14610 | -
HOMOCYSMETB12-RXN: 5-methyltetrahydrofolate--homocysteine s-methyltransferase | 5-methyl-thf + homocysteine → l-methionine + thf | cytoplasm | - | metH | -
S-ADENMETSYN-RXN: methionine adenosyltransferase | l-methionine + h2o + atp → phosphate + s-adenosyl-l-methionine + pyrophosphate | cytoplasm | - | metK | -
DHHB-METHYLTRANSFER-RXN: 3-demethylubiquinone-9 3-o-methyltransferase | s-adenosyl-l-methionine + 2-octaprenyl-3-methyl-5-hydroxy-6-methoxy-1,4-benzoquinone → ubiquinone(40) + s-adenosyl-homocysteine | cytoplasm | - | ubiG | -
ADOMET-DMK-METHYLTRANSFER-RXN: s-adenosylmethione:2-demethylmenaquinol methyltransferase | s-adenosyl-l-methionine + demethylmenaquinone → s-adenosyl-homocysteine + VITAMIN K {2} | cytoplasm | - | ACIAD_RS09715 or ubiE or rraA | -
DAPASYN-RXN: adenosylmethionine--8-amino-7-oxononanoate aminotransferase | s-adenosyl-l-methionine + 8-amino-7-oxononanoate ⇌ 7,8-diaminononanoate + s-adenosyl-4-methylthio-2-oxobutanoate | cytoplasm | - | bioA | -
DETHIOBIOTIN-SYN-RXN: dethiobiotin synthase | 7,8-diaminononanoate + co2 + atp → phosphate + dethiobiotin + adp | cytoplasm | - | bioD | -
2.8.1.6-RXN: biotin synthase | l-cysteine + dethiobiotin ⇌ l-alanine + biotin | cytoplasm | - | bioB | -
ALARACECAT-RXN: alanine racemase | l-alanine ⇌ d-alanine | cytoplasm | - | alr or alr | -
DALADALALIG-RXN: d-alanine--d-alanine ligase | 2 d-alanine + atp ⇌ phosphate + d-alanyl-d-alanine + adp | cytoplasm | - | ACIAD_RS15895 | -
7KAPSYN-RXN: 8-amino-7-oxononanoate synthase | l-alanine + 6-carboxyhexanoyl-coa → 8-amino-7-oxononanoate + co2 + CoA | cytoplasm | - | ACIAD_RS03955 | -
RXN0-949: lipoate synthase | 2 s-adenosyl-l-methionine + octanoyl-acp → 2 l-methionine + 2 ch3ado + lipoyl-acp | cytoplasm | - | lipA or lipA | -
RXN-2881: formaldehyde thf binding | formaldehyde + thf → 5,10-methylene-thf + h2o | cytoplasm | - | SPONT | -
METHYLENETHFREDUCT-RXN: 5,10-methylenetetrahydrofolate reductase (fadh) | nad + 5-methyl-thf ⇌ nadh + 5,10-methylene-thf | cytoplasm | - | metF | -
METHYLENETHFDEHYDROG-NADP-RXN: methylenetetrahydrofolate dehydrogenase (nadp+) | nadp + 5,10-methylene-thf ⇌ nadph + 5,10-methenyl-thf | cytoplasm | - | folD or folD or ACIAD_RS08225 | -
METHENYLTHFCYCLOHYDRO-RXN: methenyltetrahydrofolate cyclohydrolase | h2o + 5,10-methenyl-thf ⇌ 10-FORMYL-THF | cytoplasm | - | folD or folD | -
AICARTRANSFORM-RXN: phosphoribosylaminoimidazolecarboxamide formyltransferase | aicar + 10-FORMYL-THF → phosphoribosyl-formamido-carboxamide + thf | cytoplasm | - | purH | -
IMPCYCLOHYDROLASE-RXN: imp cyclohydrolase | imp + h2o ⇌ phosphoribosyl-formamido-carboxamide | cytoplasm | - | purH | -
GART-RXN: phosphoribosylglycinamide formyltransferase | 5-phospho-ribosyl-glycineamide + 10-FORMYL-THF → 5'-phosphoribosyl-n-formylglycineamide + thf | cytoplasm | - | purN | -
FGAMSYN-RXN: phosphoribosylformylglycinamidine synthase | l-glutamine + 5'-phosphoribosyl-n-formylglycineamide + h2o + atp → phosphate + 5-phosphoribosyl-n-formylglycineamidine + l-glutamate + adp | cytoplasm | - | purL | -
AIRS-RXN: phosphoribosylformylglycinamidine cyclo-ligase | 5-phosphoribosyl-n-formylglycineamidine + atp → phosphate + 5'-phosphoribosyl-5-aminoimidazole + adp | cytoplasm | - | purM | -
RXN0-742: phosphoribosylaminoimidazole carboxylase, atpase subunit | 5'-phosphoribosyl-5-aminoimidazole + co2 + h2o + atp → phosphate + n5-carboxyaminoimidazole ribonucleotide + adp | cytoplasm | - | ACIAD_RS16545 | -
RXN0-743: phosphoribosylaminoimidazole carboxylase, mutase subunit | n5-carboxyaminoimidazole ribonucleotide → phosphoribosyl-carboxy-aminoimidazole | cytoplasm | - | purE | -
SAICARSYN-RXN: phosphoribosylaminoimidazole-succinocarboxamide synthase | phosphoribosyl-carboxy-aminoimidazole + l-aspartate + atp → phosphate + 5'-phosphoribosyl-4-(n-succinocarboxamide)-5-aminoimidazole + adp | cytoplasm | - | purC | -
AICARSYN-RXN: adenylosuccinate lyase | 5'-phosphoribosyl-4-(n-succinocarboxamide)-5-aminoimidazole ⇌ fumarate + aicar | cytoplasm | - | purB | -
FUMHYDR-RXN: fumarate hydratase | fumarate + h2o ⇌ malate | cytoplasm | - | fumC or ACIAD_RS02445 | -
MALIC-NADP-RXN: malate dehydrogenase (oxaloacetate decarboxylating) (nadp+) | malate + nadp → pyruvate + co2 + nadph | cytoplasm | - | ACIAD_RS10460 | -
4OH2OXOGLUTARALDOL-RXN: 4-hydroxy-2-oxoglutarate aldolase | d-4-hydroxy-2-keto-glutarate ⇌ glyoxylate + pyruvate | cytoplasm | - | eda | -
ACETOOHBUTSYN-RXN: acetolactate synthase | 2-oxobutanoate + pyruvate → 2-aceto-2-hydroxy-butyrate + co2 | cytoplasm | - | (ACIAD_RS04600 or ACIAD_RS14015) and ilvN | -
ACETOOHBUTREDUCTOISOM-RXN: ketol-acid reductoisomerase | 2-aceto-2-hydroxy-butyrate + nadph ⇌ nadp + 2,3-dihydroxy-3-methylvalerate | cytoplasm | - | ilvC | -
DIHYDROXYMETVALDEHYDRAT-RXN: dihydroxy-acid dehydratase | 2,3-dihydroxy-3-methylvalerate ⇌ 2-keto-3-methyl-valerate + h2o | cytoplasm | - | ilvD or ilvD | -
BRANCHED-CHAINAMINOTRANSFERILEU-RXN: isoleucine aminotransferase | l-glutamate + 2-keto-3-methyl-valerate ⇌ 2-oxoglutarate + l-iso-leucine | cytoplasm | - | ACIAD_RS02725 | -
ISOLEUCINE--TRNA-LIGASE-RXN: isoleucine--trna ligase | isoleucine trna + l-iso-leucine + atp → charged isoleucine trna + amp + pyrophosphate | cytoplasm | - | ileS | -
ADCLY-RXN: 4-amino-4-deoxychorismate lyase | 4-amino-4-deoxychorismate ⇌ pyruvate + p-aminobenzoate | cytoplasm | - | pabC | -
ACETOLACTSYN-RXN: acetolactate synthase | 2 pyruvate → 2-aceto-lactate + co2 | cytoplasm | - | (ACIAD_RS04600 or ACIAD_RS14015) and ilvN | -
ACETOLACTREDUCTOISOM-RXN: ketol-acid reductoisomerase | 2-aceto-lactate + nadph ⇌ nadp + 2,3-dihydroxy-isovalerate | cytoplasm | - | ilvC | -
DIHYDROXYISOVALDEHYDRAT-RXN: dihydroxy-acid dehydratase | 2,3-dihydroxy-isovalerate ⇌ h2o + 2-keto-isovalerate | cytoplasm | - | ilvD or ilvD | -
3-CH3-2-OXOBUTANOATE-OH-CH3-XFER-RXN: 3-methyl-2-oxobutanoate hydroxymethyltransferase | 5,10-methylene-thf + h2o + 2-keto-isovalerate → 2-dehydropantoate + thf | cytoplasm | - | panB | -
2-DEHYDROPANTOATE-REDUCT-RXN: 2-dehydropantoate 2-reductase | nadp + l-pantoate ⇌ 2-dehydropantoate + nadph | cytoplasm | - | ilvC | -
PYRUVDEH-RXN: pyruvate dehydrogenase | pyruvate + nad + CoA → nadh + co2 + acetyl-coa | cytoplasm | - | aceE and ACIAD_RS15855 and lpdA | -
H2PTEROATESYNTH-RXN: dihydropteroate synthase | 2-amino-4-hydroxy-6-hydroxymethyl-7,8-dihydropteridine diphosphate + p-aminobenzoate → 7,8-dihydropteroate + pyrophosphate | cytoplasm | - | folP | -
MALATE-DEH-RXN: malate dehydrogenase | malate + nad ⇌ OXALACETIC_ACID + nadh | cytoplasm | - | ACIAD_RS14285 | -
4.1.1.32-RXN: phosphoenolpyruvate carboxykinase (gtp) | OXALACETIC_ACID + gtp → gdp + phosphoenolpyruvate + co2 | cytoplasm | - | ACIAD_RS12815 | -
DAHPSYN-RXN: 2-dehydro-3-deoxyphosphoheptonate aldolase | erythrose-4-phosphate + phosphoenolpyruvate + h2o → phosphate + 3-deoxy-d-arabino-heptulosonate-7-phosphate | cytoplasm | - | ACIAD_RS10655 or ACIAD_RS08645 | -
3-DEHYDROQUINATE-SYNTHASE-RXN: 3-dehydroquinate synthase | 3-deoxy-d-arabino-heptulosonate-7-phosphate → phosphate + 3-dehydroquinate | cytoplasm | - | aroB | -
3-DEHYDROQUINATE-DEHYDRATASE-RXN: 3-dehydroquinate dehydratase | 3-dehydroquinate ⇌ 3-dehydro-shikimate + h2o | cytoplasm | - | aroQ | -
SHIKIMATE-5-DEHYDROGENASE-RXN: shikimate 5-dehydrogenase | 3-dehydro-shikimate + nadph ⇌ nadp + shikimate | cytoplasm | - | aroE | -
SHIKIMATE-KINASE-RXN: shikimate-kinase | shikimate + atp → shikimate-3-phosphate + adp | cytoplasm | - | aroK | -
2.5.1.19-RXN: 3-phosphoshikimate 1-carboxyvinyltransferase | shikimate-3-phosphate + phosphoenolpyruvate → phosphate + 5-enolpyruvyl-shikimate-3-phosphate | cytoplasm | - | ACIAD_RS10180 | -
CHORISMATE-SYNTHASE-RXN: chorismate synthase | 5-enolpyruvyl-shikimate-3-phosphate → phosphate + chorismate | cytoplasm | - | aroC | -
CHORISMATEMUT-RXN: chorismate mutase | chorismate ⇌ prephenate | cytoplasm | - | pheA | -
PREPHENATEDEHYDROG-RXN: prephenate dehydrogenase | nad + prephenate → nadh + co2 + p-hydroxyphenylpyruvate | cytoplasm | - | ACIAD_RS10180 | -
PREPHENATEDEHYDRAT-RXN: prephenate dehydratase | prephenate → co2 + h2o + phenylpyruvate | cytoplasm | - | pheA | -
CHORPYRLY-RXN: chorismate pyruvate lyase | chorismate → pyruvate + p-hydroxybenzoate | cytoplasm | - | ACIAD_RS11225 | -
4-HYDROXYBENZOATE-3-MONOOXYGENASE-RXN: 4-hydroxybenzoate 3-monooxygenase | o2 + nadph + p-hydroxybenzoate → nadp + protocatechuate + h2o | cytoplasm | - | pobA | -
PROTOCATECHUATE-3,4-DIOXYGENASE-RXN: protocatechuate 3,4-dioxygenase | o2 + protocatechuate → 3-carboxy-cis,cis-muconate | cytoplasm | - | pcaH and pcaG | -
5.5.1.2-RXN: 3-carboxy-cis,cis-muconate cycloisomerase | 2-carboxy-2,5-dihydro-5-oxofuran-2-acetate ⇌ 3-carboxy-cis,cis-muconate | cytoplasm | - | pcaB | -
RXNIM-6188: protocatechualdehyde dehydrogenase | protocatechualdehyde + nad + h2o ⇌ nadh + protocatechuate | cytoplasm | - | ACIAD_RS07955 | -
ISOCHORSYN-RXN: isochorismate mutase | chorismate → isochorismate | cytoplasm | - | ACIAD_RS12575 | -
PABASYN-RXN: 4-amino-4-deoxychorismate synthase | l-glutamine + chorismate ⇌ l-glutamate + 4-amino-4-deoxychorismate | cytoplasm | - | ACIAD_RS03075 and ACIAD_RS11245 | -
2PGADEHYDRAT-RXN: phosphopyruvate hydratase | 2-phosphoglycerate ⇌ phosphoenolpyruvate + h2o | cytoplasm | - | eno | -
PEPCARBOX-RXN: phosphoenolpyruvate carboxylase | phosphoenolpyruvate + co2 + h2o → phosphate + OXALACETIC_ACID | cytoplasm | - | ppc | -
2-METHYLCITRATE-SYNTHASE-RXN: 2-methylcitrate synthase | OXALACETIC_ACID + propionyl-coa + h2o → CoA + 2-methylcitrate | cytoplasm | - | prpC | -
2-METHYLCITRATE-DEHYDRATASE-RXN: 2-methylcitrate dehydratase | 2-methylcitrate ⇌ 2-methyl-cis-aconitate + h2o | cytoplasm | - | acnD | -
RXN0-311: methyl-cis-aconitic acid hydratase | 2-methyl-cis-aconitate + h2o ⇌ methylisocitrate | cytoplasm | - | acnD | -
METHYLISOCITRATE-LYASE-RXN: methylisocitrate lyase | methylisocitrate → pyruvate + succinate | cytoplasm | - | prpB | -
SUCCCOASYN-RXN: succinate--coa ligase (adp-forming) | phosphate + succinyl-coa + adp ⇌ succinate + CoA + atp | cytoplasm | - | sucC and sucD | -
SUCCDIAMINOPIMDESUCC-RXN: succinyl-diaminopimelate desuccinylase | n-succinyl-ll-2,6-diaminopimelate + h2o ⇌ ll-diaminopimelate + succinate | cytoplasm | - | dapE | -
DIAMINOPIMEPIM-RXN: diaminopimelate epimerase | ll-diaminopimelate ⇌ meso-diaminopimelate | cytoplasm | - | dapF | -
DIAMINOPIMDECARB-RXN: diaminopimelate decarboxylase | meso-diaminopimelate → l-lysine + co2 | cytoplasm | - | lysA | -
LYSINE--TRNA-LIGASE-RXN: lysine--trna ligase | lysine trna + l-lysine + atp → charged lysine trna + amp + pyrophosphate | cytoplasm | - | lysS | -
SUCCSEMIALDDEHYDROG-RXN: succinate-semialdehyde dehydrogenase (nad(p)+) | nadp + succinate semialdehyde + h2o ⇌ succinate + nadph | cytoplasm | - | ACIAD_RS04425 or ACIAD_RS11530 or ACIAD_RS15585 | -
MALATE-DEHYDROGENASE-(ACCEPTOR)-RXN: malate dehydrogenase (acceptor) | malate + ubiquinone(40) → OXALACETIC_ACID + ubiquinol(40) | cytoplasm | - | mqo | -
PYRIMSYN1-RXN: 4-amino-2-methyl-5-phosphomethylpyrimidine synthetase | 5'-phosphoribosyl-5-aminoimidazole + h2o ⇌ 2 formate + 4-amino-5-hydroxymethyl-2-methylpyrimidine-phosphate | cytoplasm | - | thiC | -
PYRIMSYN3-RXN: phosphomethylpyrimidine kinase | atp + 4-amino-5-hydroxymethyl-2-methylpyrimidine-phosphate ⇌ adp + 4-amino-5-hydroxymethyl-2-methylpyrimidine-pyrophosphate | cytoplasm | - | ACIAD_RS04040 | -
THI-P-SYN-RXN: thiamine-phosphate pyrophosphorylase | 4-methyl-5-(beta-hydroxyethyl)thiazole phosphate + 4-amino-5-hydroxymethyl-2-methylpyrimidine-pyrophosphate ⇌ thiamine-phosphate + pyrophosphate | cytoplasm | - | thiE | -
THI-P-KIN-RXN: thiamine-phosphate kinase | thiamine-phosphate + atp ⇌ thiamine-pyrophosphate + adp | cytoplasm | - | thiL | -
GARTRANSFORMYL2-RXN: phosphoribosylglycinamide formyltransferase 2 | 5-phospho-ribosyl-glycineamide + formate + atp → phosphate + 5'-phosphoribosyl-n-formylglycineamide + adp | cytoplasm | - | purT | -
DIOHBUTANONEPSYN-RXN: 3,4-dihydroxy-2-butanone-4-phosphate synthase | ribulose-5-phosphate ⇌ formate + 3,4-dihydroxy-2-butanone-4-p | cytoplasm | - | ribB or ribBA | -
LUMAZINESYN-RXN: lumazine synthase | 5-amino-6-ribitylamino-2,4(1h,3h)-pyrimidinedione + 3,4-dihydroxy-2-butanone-4-p → phosphate + 6,7-dimethyl-8-(1-d-ribityl)lumazine + 2 h2o | cytoplasm | - | ribH | -
RIBOFLAVIN-SYN-RXN: riboflavin synthase | 2 6,7-dimethyl-8-(1-d-ribityl)lumazine ⇌ 5-amino-6-ribitylamino-2,4(1h,3h)-pyrimidinedione + riboflavin | cytoplasm | - | ACIAD_RS01175 | -
RIBOFLAVINKIN-RXN: riboflavin kinase | riboflavin + atp ⇌ fmn + adp | cytoplasm | - | ribF | -
1.5.1.29-RXN: fmn reductase | fmnh2 + nad ⇌ fmn + nadh | cytoplasm | - | msuE | -
FADSYN-RXN: fmn adenylyltransferase | fmn + atp ⇌ fad + pyrophosphate | cytoplasm | - | ribF | -